Pathway: UMP biosynthesis via salvage pathway
Organism: Brucella melitensis biotype 1 (strain ATCC 23456 / CCUG 17765 / NCTC 10094 / 16M)

Class: Pyrimidine metabolism

Sub-pathway: UMP from uracil
Step 1 of 1: Uracil phosphoribosyltransferase, gene upp (BMEII0232), UniProt Q8YDE5, EC 2.4.2.9
  UMP + diphosphate = 5-phospho-alpha-D-ribose 1-diphosphate + uracil [RHEA:13017]
  Cofactors: Mg(2+)
  Regulation: Allosterically activated by GTP.
  Evidence for the pathway: by sequence model
